Relations of Homo sapiens LINC00908 in Comparative Toxicogenomics Database, through Pathway Commons

LINC00908 is affected by benzo[a]pyrene [PMID 27901495]; valproic acid [PMID 29154799].